dTDP-3-amino-3,4,6-trideoxy-alpha-D-glucose transaminase
EC 2.6.1.106
Class: Transferases > Transferring nitrogenous groups > Transaminases
Systematic name: dTDP-3-amino-3,4,6-trideoxy-alpha-D-glucose:2-oxoglutarate aminotransferase
Also called: desV (gene name); megDII (gene name); eryCI (gene name)

## Reaction
  dTDP-3-amino-3,4,6-trideoxy-alpha-D-glucose + 2-oxoglutarate = dTDP-3-dehydro-4,6-deoxy-alpha-D-glucose + L-glutamate

## Reactions in KEGG
  dTDP-3-oxo-4,6-dideoxy-D-glucose + L-Glutamate <=> dTDP-3-amino-3,4,6-trideoxy-D-glucose + 2-Oxoglutarate (R06426)

## Substrates
  dTDP-3-amino-3,4,6-trideoxy-alpha-D-glucose; 2-oxoglutarate

## Products
  dTDP-3-dehydro-4,6-deoxy-alpha-D-glucose; L-glutamate

## Pathways
  Polyketide sugar unit biosynthesis (map00523)
  Metabolic pathways (map01100)
  Biosynthesis of secondary metabolites (map01110)

## Comment
  A pyridoxal-phosphate protein. The enzyme is involved in the biosynthesis of dTDP-alpha-D-desosamine, a sugar found in several bacterial macrolide antibiotics including erythromycin, megalomicin A, mycinamicin II, and oleandomycin. The reaction occurs in the reverse direction.

## Orthologs
  dTDP-3-amino-3,4,6-trideoxy-alpha-D-glucose transaminase (desV, eryCI, K13310)
  dTDP-3-amino-2,3,6-trideoxy-4-keto-D-glucose/dTDP-3-amino-3,4,6-trideoxy-alpha-D-glucose/dTDP-2,6-dideoxy-D-kanosamine transaminase (evaB, megDII, K16436)

## History
  EC 2.6.1.106 created 2014

## References
  Burgie ES et al. Molecular architecture of DesV from Streptomyces venezuelae: a PLP-dependent transaminase involved in the biosynthesis of the unusual sugar desosamine. Protein Sci 16:887-96 (2007) PMID:17456741
